vesicle-associated membrane protein 5
KEGG ortholog K08514
Symbol: VAMP5

Pathways:
- SNARE interactions in vesicular transport (map04130)

Functional classification:
- KEGG Orthology (KO) > Brite Hierarchies > Protein families: genetic information processing > Membrane trafficking
- Membrane trafficking > SNARE > VAMP, Ykt6, Sec22 (R) > VAMP

Genes in model organisms:
- Homo sapiens (human): VAMP5
- Mus musculus (house mouse): Vamp5
- Caenorhabditis elegans (nematode): snb-5, snb-6, snb-7
- Rattus norvegicus (rat): Vamp5
- Danio rerio (zebrafish): vamp5

References:
- Zeng Q et al. A novel synaptobrevin/VAMP homologous protein (VAMP5) is increased during in vitro myogenesis and present in the plasma membrane. Mol Biol Cell 9:2423-37 (1998) PMID:9725904
